G13040 + H2O <=> G09660 + D-Glucuronate
KEGG reaction R07818

Equation
G13040 + H2O <=> G09660 + D-Glucuronate

Compounds
H2O (C00001, H2O)
D-Glucuronate (C00191, C6H10O7)

Pathways
Glycosaminoglycan degradation (map00531)
Metabolic pathways (map01100)

Modules
Heparan sulfate degradation (M00078)

Enzymes
beta-glucuronidase (EC 3.2.1.31)

Orthologs
beta-glucuronidase (uidA, GUSB, K01195): human GUSB; E. coli uidA
